Reaction pattern (SMIRKS) and its reactant and product patterns
[#8:4][P:1]([#8:6])([#16]([H]))=[O:5]
[#8:4][P:1]([#8:6])([#8])=[O:5]

Rule Dithiophosphate diester + Thiophosphate diester + Thiophosphate triester > Thiophosphate diester + Phosphate diester + Phosphate triester: [#8:4][P:1]([#8:6])([#16]([H]))=[O:5]>>[#8:4][P:1]([#8:6])([#8])=[O:5]